Calvin cycle in Prochlorococcus marinus subsp. pastoris (strain CCMP1986 / NIES-2087 / MED4)

Class: Carbohydrate biosynthesis

Member: D-fructose 1,6-bisphosphatase class 2/sedoheptulose 1,7-bisphosphatase, gene PMM0767, UniProt Q7V1T8, EC 3.1.3.11, 3.1.3.37
  beta-D-fructose 1,6-bisphosphate + H2O = beta-D-fructose 6-phosphate + phosphate [RHEA:11064]
  D-sedoheptulose 1,7-bisphosphate + H2O = D-sedoheptulose 7-phosphate + phosphate [RHEA:17461]
  Cofactors: Mn(2+)
  Function: Catalyzes the hydrolysis of fructose 1,6-bisphosphate (Fru 1,6-P2) and sedoheptulose 1,7-bisphosphate (Sed 1,7-P2) to fructose 6-phosphate and sedoheptulose 7-phosphate, respectively.
